Clioquinol
Rattus norvegicus, Comparative Toxicogenomics Database, MeSH D007464

Effects on cell and tissue processes:
- Clioquinol affects cellular calcium ion homeostasis, in Brain, Cell Line, Tumor, Intracellular Space (PMID 33511738)
- [Clioquinol affects cellular calcium ion homeostasis] which results in increased abundance of Calcium, in Brain, Cell Line, Tumor, Intracellular Space (PMID 33511738)
- Clioquinol results in decreased cellular metabolic process, in PC12 Cells (PMID 33511738)
- Clioquinol results in decreased cellular metabolic process, in Brain, Cell Line, Tumor (PMID 33511738)
- Clioquinol results in decreased histone H3 acetylation, in PC12 Cells (PMID 25758465)
- trichostatin A inhibits the reaction [Clioquinol results in decreased histone H3 acetylation], in PC12 Cells (PMID 25758465)
- Clioquinol inhibits the reaction [NGF protein results in increased neuron projection extension], in PC12 Cells (PMID 25758465)
- trichostatin A inhibits the reaction [Clioquinol inhibits the reaction [NGF protein results in increased neuron projection extension]], in PC12 Cells (PMID 25758465)
- Clioquinol results in increased positive regulation of cell death, in PC12 Cells (PMID 25758465)
- trichostatin A inhibits the reaction [Clioquinol results in increased positive regulation of cell death], in PC12 Cells (PMID 25758465)
